A compound

## Properties
* Formula: C31H52O3
* Exact mass: 472.3916
* Mol weight: 472.74

The compound described above: Soyasapogenol D
KEGG compound C17423

## Cross-references
* CAS: 65892-76-4
* PubChem: 96023773
* NIKKAJI: J20.479J
